Category: NSL histone acetyltransferase complex
Organism: Homo sapiens
Source: HGNC, mainclass

Members (9):
HCFC1, KANSL1, KANSL2, KANSL3, KAT8, MCRS1, OGT, PHF20, WDR5